A drug group

The drug group described above: Dimemorfan
KEGG drug group DG01080

Members
D07848  Dimemorfan (INN)
D01506  Dimemorfan phosphate (JP18)  <JP>

Comment
ATC code: R05DA11
